Pathway figure: Nitric Oxide Pathways in Neurovascular Coupling Under Normal and Stress Conditions in the Brain: Strategies to Rescue Aberrant Coupling and Improve Cerebral Blood Flow
Paper: Nitric Oxide Pathways in Neurovascular Coupling Under Normal and Stress Conditions in the Brain: Strategies to Rescue Aberrant Coupling and Improve Cerebral Blood Flow. Cátia F. Lourenço, et al. Front Physiol. 2021;12:729201. PMC8569710, F3

Caption: Interventions aiming to target neurovascular coupling dysfunction via reestablishment of •NO bioavailability. The •NO bioavailability can be increased either by stimulating its production (blue arrows) or by decreasing its degradation (orange arrows). The NOS-dependent •NO production can be increased by providing substrates for the enzyme (arginine or its precursor, citrulline) and via the post-translational regulation of the enzyme (e.g., signaling pathways stimulated by polyphenols and/or exercise). Additionally, the •NO synthesis can be enhanced via the alternative nitrate-nitrite-•NO pathway. The limitation of •NO scavenging can be achieved by decreasing the production of superoxide radical (both nitrate/nitrite supplementation and exercise can decrease the activity/expression of NOX enzymes).
